RPS3AP47 (Homo sapiens): relations recorded in Comparative Toxicogenomics Database

RPS3AP47 is affected by bisphenol A [PMID 29275510]; ethanol [PMID 29432896].